Thalianol (cpd21074) in ModelSEED biochemistry

formula C30H50O, charge 0, mass 426.0; SMILES CC(C)=CCC/C(C)=C/CC[C@@H](C)[C@@]1(C)CCC2=C1CC[C@H]1C(C)(C)[C@@H](O)CC[C@]21C; InChIKey DGAGPZOBTQYNRE-VMSIWEJCSA-N

Synonyms: (13R,14R,17E)-podioda-8,17,21-trien-3beta-ol; (3R,5aR,7S,9aS)-3-[(2R,5E)-6,10-dimethylundeca-5,9-dien-2-yl]-3,6,6,9a-tetramethyl-2,3,4,5,5a,6,7,8,9,9a-decahydro-1H-cyclopenta[a]naphthalen-7-ol; (3S,13S, 3R)-malabarica-8,17,21-trien-3-ol (obsolete); (3S,13S,14R)-malabarica-8,17,21-trien-3-ol

KEGG C19832; MetaCyc CPD-10263; ChEBI 52317

Formed in:
- Squalene 2,3-oxide => Thalianol (rxn16555, EC 5.4.99.31)
Consumed in:
- O2 + Thalianol + NADH-P-OR-NOP <=> H2O + NAD-P-OR-NOP + Thalian-diols (rxn25714, EC 1.14.13.-)
- O2 + Reduced flavin + Thalianol <=> H2O + H+ + Flavin + 7beta-hydroxythalianol (rxn40955)